Causal activity model. Organism: Danio rerio.

1. activity of efemp1 [mutant phenotype: PMID 38200805]
   is causally upstream of or within bone morphogenesis [mutant phenotype: PMID 38200805]
2. activity of efemp1 [mutant phenotype: PMID 38200805]
   is causally upstream of or within cartilage development [mutant phenotype: PMID 38200805]

Gene products: efemp1

Model: Bone morphogenesis enabled by efemp1 Drer